Organism: Prosthecochloris aestuarii (strain DSM 271 / SK 413)

Member: 2-succinyl-5-enolpyruvyl-6-hydroxy-3-cyclohexene-1-carboxylate synthase, gene menD (Paes_1878), UniProt B4S4J4, EC 2.2.1.9
  isochorismate + 2-oxoglutarate + H(+) = 5-enolpyruvoyl-6-hydroxy-2-succinyl-cyclohex-3-ene-1-carboxylate + CO2 [RHEA:25593]
  Cofactors: Mg(2+), Mn(2+), thiamine diphosphate
  Function: Catalyzes the thiamine diphosphate-dependent decarboxylation of 2-oxoglutarate and the subsequent addition of the resulting succinic semialdehyde-thiamine pyrophosphate anion to isochorismate to yield 2-succinyl-5-enolpyruvyl-6-hydroxy-3-cyclohexene-1-carboxylate (SEPHCHC).
  Evidence for the pathway: by sequence model

Pathway: menaquinone biosynthesis (quinol/quinone metabolism) in Prosthecochloris aestuarii (strain DSM 271 / SK 413).
